Triacylglycerol degradation in Myocastor coypus (Coypu) (Mus coypus)

Class: Glycerolipid metabolism

Member: Pancreatic lipase-related protein 2, gene PNLIPRP2, UniProt Q64424, EC 3.1.1.26, 3.1.1.3
  a triacylglycerol + H2O => a diacylglycerol + a fatty acid + H(+) [RHEA:12044] PMID:8130186
  a 1,2-diacyl-3-O-(beta-D-galactosyl)-sn-glycerol + 2 H2O => 3-beta-D-galactosyl-sn-glycerol + 2 a fatty acid + 2 H(+) [RHEA:13189]
  1,2,3-tri-(9Z-octadecenoyl)-glycerol + H2O => di-(9Z)-octadecenoylglycerol + (9Z)-octadecenoate + H(+) [RHEA:38575]
  di-(9Z)-octadecenoylglycerol + H2O => (9Z-octadecenoyl)-glycerol + (9Z)-octadecenoate + H(+) [RHEA:47868]
  (9Z-octadecenoyl)-glycerol + H2O => glycerol + (9Z)-octadecenoate + H(+) [RHEA:39955]
  1-(9Z-octadecenoyl)-glycerol + H2O => glycerol + (9Z)-octadecenoate + H(+) [RHEA:38487]
  1,2,3-tripropanoylglycerol + H2O => dipropanoylglycerol + propanoate + H(+) [RHEA:48024]
  1,2,3-tributanoylglycerol + H2O => dibutanoylglycerol + butanoate + H(+) [RHEA:40475] PMID:8130186
  1,2,3-trioctanoylglycerol + H2O => dioctanoylglycerol + octanoate + H(+) [RHEA:47864]
  1,2-didecanoylglycerol + H2O => decanoylglycerol + decanoate + H(+) [RHEA:48596]
  long chain 1,2-diacyl-3-O-beta-D-galactosyl-sn-glycerol + H2O => long chain acyl-3-O-beta-D-galactosyl-sn-glycerol + a fatty acid + H(+) [RHEA:48700]
  1,2-dioctanoyl-3-O-beta-D-galactosyl-sn-glycerol + H2O => octanoyl-3-(beta-D-galactosyl)-sn-glycerol + octanoate + H(+) [RHEA:48696]
  1,2-didodecanoyl-3-beta-D-galactosyl-sn-glycerol + H2O => dodecanoyl-3-beta-D-galactosyl-sn-glycerol + dodecanoate + H(+) [RHEA:48540]
  1-beta-D-galactosyl-2,3-didodecanoyl-sn-glycerol + H2O => 1-beta-D-galactosyl-dodecanoyl-sn-glycerol + dodecanoate + H(+) [RHEA:48536]
  a 1,2-diacyl-3-O-[alpha-D-galactosyl-(1->6)-beta-D-galactosyl]-sn-glycerol + H2O => acyl-3-O-[alpha-D-galactosyl-(1->6)-beta-D-galactosyl]-sn-glycerol + a fatty acid + H(+) [RHEA:48372]
  long chain 1,2-diacyl-3-O-[alpha-D-galactosyl-(1->6)-beta-D-galactosyl]-sn-glycerol + H2O => long chain acyl-3-O-[alpha-D-galactosyl-(1->6)-beta-D-galactosyl]-sn-glycerol + a fatty acid + H(+) [RHEA:48708]
  1,2-dioctanoyl-3-O-[alpha-D-galactosyl-(1->6)-beta-D-galactosyl]-sn-glycerol + H2O => octanoyl-3-O-[alpha-D-galactosyl-(1->6)-beta-D-galactosyl]-sn-glycerol + octanoate + H(+) [RHEA:48692]
  1,2-didodecanoyl-3-O-[alpha-D-galactosyl-(1->6)-beta-D-galactosyl]-sn-glycerol + H2O => dodecanoyl-3-O-[alpha-D-galactosyl-(1->6)-beta-D-galactosyl]-sn-glycerol + dodecanoate + H(+) [RHEA:48516]
  a 1,2-diacyl-sn-glycero-3-phosphocholine + H2O => a monoacyl-sn-glycero-3-phosphocholine + a fatty acid + H(+) [RHEA:44664] PMID:8130186
  Regulation: Triacylglycerol lipase activity is inhibited by increasing bile salts concentrations and not reactivated by CLPS.
  Location: Secreted. Zymogen granule membrane; Peripheral membrane protein. Cell projection, neuron projection
  Function: Lipase that primarily hydrolyzes triglycerides and galactosylglycerides (PubMed:8130186). In neonates, may play a major role in pancreatic digestion of dietary fats such as milk fat globules enriched in long-chain triglycerides (By similarity). Hydrolyzes short-, medium- and long-chain fatty acyls in triglycerides without apparent positional specificity (By similarity). Can completely deacylate triacylglycerols (By similarity). When the liver matures and bile salt synthesis increases, likely functions mainly as a galactolipase and monoacylglycerol lipase. Hydrolyzes monogalactosyldiglycerols (MGDG) and digalactosyldiacylglycerols (DGDG) present in a plant-based diet, releasing long-chain polyunsaturated fatty acids (By similarity). Hydrolyzes medium- and long-chain fatty acyls in galactolipids. May act together with LIPF to hydrolyze partially digested triglycerides (By similarity). Hydrolyzes long-chain monoglycerides with high efficiency (By similarity). In cytotoxic T cells, contributes to perforin-dependent cell lysis, but is unlikely to mediate direct cytotoxicity (By similarity). Also has low phospholipase activity (PubMed:8130186). In neurons, required for the localization of the phospholipid 1-oleoyl-2-palmitoyl-PC (OPPC) to neurite tips through acyl chain remodeling of membrane phospholipids (By similarity). The resulting OPPC-rich lipid membrane domain recruits the t-SNARE protein STX4 by selectively interacting with the STX4 transmembrane domain and this promotes surface expression of the dopamine transporter SLC6A3/DAT at neurite tips by facilitating fusion of SLC6A3-containing transport vesicles with the plasma membrane (By similarity).
  Evidence for the pathway: by similarity
